Disturbance, Lysosomal function leads to Disruption, Lysosome
Key event relationship 1678, AOP-Wiki
Upstream event: Disturbance, Lysosomal function
Downstream event: Disruption, Lysosome

Part of:
- Receptor mediated endocytosis and lysosomal overload leading to kidney toxicity (AOP 257)